Organism: Homo sapiens
Location: Early endosome membrane
Specific function: Regulates transferrin receptor recycling from the endocytic recycling compartment

Associated metabolites
Guanosine triphosphate

References
PMID 15489334, PMID 16541075, PMID 16195351

Protein: Rab15 effector protein (gene REP15, UniProt Q6BDI9, HMDBP08538, locus 12p11.22)